Transport systems of one family in the Transporter Classification Database (α-Type Channels).

Agnoprotein viroporin of 71 aas and 1 TMS (Suzuki et al. 2010). It is cation-selective, capable of Ca2+ accomodation, and is involved in particle production (Scott and Griffin 2015).
  Example: Agnoprotein of human polyoma JC virus
  Substrates: molecule
  Protein: P03086 - Agnoprotein - JC polyomavirus (JCPyV) (JCV) - Host cytoplasm
  Structures: 2MJ2, 5NHQ

Agnoprotein of 90 aas and 2 TMSs.
  Example: Agnoprotein of Simian virus 40 (SV40)
  Substrates: molecule
  Protein: E3PQI8 - Agnoprotein - Simian virus 40 (SV40) - 1 TMS

Agnoprotein of 68 aas and 1 TMS
  Example: Agnoprotein of Yellow baboon polyomavirus 2
  Substrates: molecule
  Protein: L0N2B4 - Agnoprotein - Yellow baboon polyomavirus 2

This is The Human Polyoma Virus Viroporin (PVVP) Family (TC 1.A.96).